Candidate Homo sapiens genes, from OCR of the figure and alias matching: STAR, CYP11A1, FDXR, FDX1, HSD3B2, CYP11B2, POR, CYP21A2, CYP17A1, SRD5A1, CYB5A, SRD5A2, AKR1C3

Caption: Adrenal steroidogenesis. Enzymes are boxed with dotted lines extending to arrows denoting each enzymatic conversion; 2 enzymes, CYP11B2 and CYP17, catalyze several successive enzymatic conversions. Accessory proteins required for activity of cytochrome P450 enzymes are shown next to each such enzyme: POR, P450 oxidoreductase, required by CYP enzymes in the endoplasmic reticulum; FDXR/FDX1, ferredoxin reductase and ferredoxin, required by mitochondrial CYP enzymes. Cytochrome B5 (CYP5A) is required for full 17,20-lyase activity of CYP17A1. There are 2 11β-hydroxysteroid dehydrogenase isozymes; HSD11B1, expressed mainly in the liver, catalyzes reduction (eg, cortisone to cortisol), whereas HSD11B2, expressed mainly in the kidney, catalyzes oxidation (eg, cortisol to cortisone). The steps affected by 21OHD, including steroids secreted in increased amounts in this disease, are denoted by red lines and red lettering. Steps taking place only in the adrenal glands are in unshaded boxes; steps taking place partly or predominantly outside the adrenal cortex are denoted by shaded boxes. Planar structures of cholesterol, aldosterone, cortisol, and testosterone are illustrated; the position of the 11-oxo (11-keto) group in 11-ketotestosterone is illustrated in green. Colored rectangles indicate the following: gray, early steps of steroidogenesis common to all zones of the cortex; orange, steps in the zona glomerulosa leading to aldosterone; blue, steps in the zona fasciculata leading to cortisol; magenta; steps in the zona reticularis and extra-adrenal tissues leading to androgens; purple, the “backdoor” or alternate pathway from 17-OH progesterone to dihydrotestosterone (for clarity, the alternative pathway from progesterone is not shown); green, conversions leading to 11-oxo androgens.
Paper: Congenital Adrenal Hyperplasia—Current Insights in Pathophysiology, Diagnostics, and Management. Hedi L Claahsen - van der Grinten, et al. Endocr Rev. 2022 Feb;43(1):91-159. PMC8755999, F1
Pathway figure: Congenital Adrenal Hyperplasia—Current Insights in Pathophysiology, Diagnostics, and Management
